One subsystem of Imam2011_RhodobacterSphaeroides_MetabolicNetwork (BioModels MODEL1106220000), a genome-scale metabolic model of Cereibacter sphaeroides: 29 reactions and 33 genes.

reaction | equation | compartment | EC | gene rule | PMID
bifunctional proline dehydrogenase/pyrroline-5-carboxylate dehydrogenase | L-Glutamate5-semialdehyde + NADP + H2O <-> L-Glutamate + NADPH + 2 H | cytosol | - | RSP_2166 | -
L-glutamine synthetase | ATP + L-Glutamate + NH3 -> ADP + Orthophosphate + L-Glutamine + H | cytosol | - | RSP_0147 or RSP_2319 or RSP_0375 or RSP_0377 or RSP_1568 | -
glutamate synthase (NADPH) | 2 L-Glutamate + NADP <-> L-Glutamine + 2-Oxoglutarate + NADPH + H | cytosol | - | (RSP_1146 and RSP_1149) or (RSP_1146 and RSP_0189) | -
aspartate aminotransferase | L-Aspartate + 2-Oxoglutarate <-> Oxaloacetate + L-Glutamate | cytosol | - | RSP_0763 or RSP_3439 | -
bifunctional proline dehydrogenase/pyrroline-5-carboxylate dehydrogenase | (S)-1-Pyrroline-5-carboxylate + NADP + 2 H2O <-> L-Glutamate + NADPH + H | cytosol | - | RSP_2166 | -
aspartate aminotransferase | L-Phenylalanine + 2-Oxoglutarate <-> Phenylpyruvate + L-Glutamate | cytosol | - | RSP_0763 or RSP_3439 or RSP_2980 or RSP_3437 or RSP_1984 or RSP_2284 or RSP_0886 | -
aspartate aminotransferase | L-Tyrosine + 2-Oxoglutarate <-> 3-(4-Hydroxyphenyl)pyruvate + L-Glutamate | cytosol | - | RSP_0763 or RSP_3439 or RSP_2980 or RSP_3437 or RSP_1984 or RSP_2284 or RSP_0886 | -
aspartate aminotransferase | L-Cysteine + 2-Oxoglutarate <-> Mercaptopyruvate + L-Glutamate | cytosol | - | RSP_0763 or RSP_3439 or RSP_2980 or RSP_3437 | -
aspartate aminotransferase | L-Cysteate + 2-Oxoglutarate <-> 3-Sulfopyruvate + L-Glutamate | cytosol | - | RSP_0763 or RSP_3439 or RSP_2980 or RSP_3437 | -
aspartate aminotransferase | L-erythro-4-Hydroxyglutamate + 2-Oxoglutarate + H <-> D-4-Hydroxy-2-oxoglutarate + L-Glutamate | cytosol | - | RSP_0763 or RSP_3439 or RSP_2980 or RSP_3437 or RSP_1768 or RSP_3455 | -
putative asparagine synthase | ATP + L-Aspartate + L-Glutamine + H2O <-> AMP + Diphosphate + L-Asparagine + L-Glutamate + H | cytosol | - | RSP_2557 or RSP_7386 | -
aminotransferase | beta-Alanine + 2-Oxoglutarate <-> 3-Oxopropanoate + L-Glutamate | cytosol | - | RSP_2176 | -
aminotransferase | 4-Aminobutanoate + 2-Oxoglutarate <-> Succinatesemialdehyde + L-Glutamate | cytosol | - | RSP_2176 | -
dehydrogenase | L-Glutamate + NAD + H2O <-> 2-Oxoglutarate + NH3 + NADH + H | cytosol | - | RSP_0398 | -
aminotransferase | 3-Aminoisobutyricacid + 2-Oxoglutarate <-> (S)-Methylmalonatesemialdehyde + L-Glutamate | cytosol | - | RSP_2176 | -
allantoate amidohydrolase | L-Glutamate + NH3 + CO2 <-> N-Carbamyl-L-glutamate + H2O + H | cytosol | - | RSP_0184 | -
L-glutamine synthetase | ATP + L-Glutamate + Putrescine <-> ADP + H + Orthophosphate + gamma-L-Glutamylputrescine | cytosol | - | RSP_1568 | -
succinate semialdehyde dehydrogenase | Succinatesemialdehyde + NAD + H2O <-> Succinate + NADH + 2 H | cytosol | - | RSP_1012 or RSP_4032 | -
asparaginase | L-Asparagine + H2O -> L-Aspartate + NH3 | cytosol | - | RSP_3949 | -
aspartate kinase | ATP + L-Aspartate <-> ADP + 4-Phospho-L-aspartate | cytosol | - | RSP_1849 | -
aspartate carbamoyltransferase | Carbamoylphosphate + L-Aspartate -> Orthophosphate + N-Carbamoyl-L-aspartate + H | cytosol | - | RSP_1002 | -
carbamoyl phosphate synthase | 2 ATP + L-Glutamine + HCO3- + H2O -> 2 ADP + Orthophosphate + L-Glutamate + Carbamoylphosphate + 2 H | cytosol | - | RSP_1874 and RSP_0818 | -
bifunctional proline dehydrogenase/pyrroline-5-carboxylate dehydrogenase | L-1-Pyrroline-3-hydroxy-5-carboxylate + NADP + 2 H2O <-> L-erythro-4-Hydroxyglutamate + NADPH + 2 H | cytosol | - | RSP_2166 | -
bifunctional proline dehydrogenase/pyrroline-5-carboxylate dehydrogenase | L-erythro-4-Hydroxyglutamate + NADPH + 3 H <-> L-4-Hydroxyglutamatesemialdehyde + NADP + H2O | cytosol | - | RSP_2166 | -
allantoate amidohydrolase | 3-Ureidopropionate + H2O + 2 H -> beta-Alanine + CO2 + NH3 | cytosol | - | RSP_1455 or RSP_0184 | -
allantoate amidohydrolase | 3-Ureidoisobutyrate + H2O + 2 H <-> 3-Aminoisobutyricacid + CO2 + NH3 | cytosol | - | RSP_1455 or RSP_0184 | -
L-alanine dehydrogenase | L-Alanine + H2O + NAD <-> Pyruvate + NH3 + NADH + H | cytosol | - | RSP_0723 | -
L-alanine dehydrogenase | Pyruvate + NH3 + NADPH + H -> L-Alanine + H2O + NADP | cytosol | - | RSP_0723 | -
aminotransferase | L-Alanine + Glyoxylate <-> Pyruvate + Glycine | cytosol | - | RSP_0312 | -

Subsystem: Alanine, aspartate and glutamate metabolism